Pathway figure: Pathway for adrenal steroid synthesis
Paper: Low renin hypertension. Manisha Sahay, et al. Indian J Endocrinol Metab. 2012 Sep-Oct;16(5):728-739. PMC3475896, F5
